Pathway figure: IL-6 signaling pathway in kidney cells
Paper: IL-6 and diabetic kidney disease. Lei Zhang, et al. Front Immunol. 2024;15(NA). PMC11693507, F2
Text mining of the figure suggests these Homo sapiens genes: SOCS3, STAT3, CDH5, CXCL5, MIR34A, AXL, DNMT1

Caption: The IL-6 signaling pathway in kidney cells. The pink boxes in the panel denote the damaging effects, whereas the blue-green boxes represent the protective effects. HG, high glucose; PGC-1α, peroxisome proliferator-activated receptor gamma coactivator 1 alpha; TNFR1, tumor necrosis factor receptor 1; CXCL5, C-X-C motif chemokine ligand 5; GLP-1R,glucagon-like peptide-1 receptor; miR-34, microRNA-34; AngII, angiotensin II; MCP-1, monocyte chemoattractant protein-1; DNMT1, DNA methyltransferase 1; FOXO3a, forkhead box O 3a; HO-1, heme oxygenase-1; Ref-1, redox effector factor 1; VE-cadherin,vascular endothelial-cadherin; MLC, myosin light chain; COL IV, collagen type IV
